Aeruginopeptin 95A
KEGG compound C15744

## Properties
  Formula: C56H75N9O17
  Exact mass: 1145.5281
  Mol weight: 1146.24
  Sequence: 0 Hpl  1 Thr  2 Gln  3 Thr  4 Tyr  5 Ahp  6 Thr  7 Phe  8 Ile (Cyclization: 3-8)
  Type: NRP
  Organism: Microcystis aeruginosa TAC 95

## Comment
  7 Phe is modified by N-methyl. (i.e. N-Methylphenylalanine, MePhe)

## Cross-references
  PubChem: 47205070
  KNApSAcK: C00031566
  NIKKAJI: J2.795.872I
